Target: LDHA
Organism: Homo sapiens
Identifier: P00338
Protein name: L-lactate dehydrogenase A chain

Regulation collected from pathway and interaction resources:
1. FGFR1 (Fibroblast growth factor receptor 1) activates LDHA [HPRD, PhosphoSite, REACH, SIGNOR, Sparser, iPTMnet; PMID 21969607, 28218905, 33572095, 34452627, 28516914, 32572027, 33987181]
2. MYC (Myc proto-oncogene protein) activates LDHA [ACSN, SPIKE, Wang; PMID 15199147, 16782875, 8955077, 9192621, 17093053]
3. ERBB2 (Receptor tyrosine-protein kinase erbB-2) acts on LDHA [PhosphoSite, REACH, RLIMS-P, Sparser, iPTMnet; PMID 28218905, 32859246]
4. SRC (Proto-oncogene tyrosine-protein kinase Src) acts on LDHA [PhosphoSite, REACH, Sparser, iPTMnet; PMID 28218905, 32673341]
5. ARNT+HIF1A complex activates LDHA [SPIKE; PMID 14517667]
6. Signalling regulators without a cited paper, each activates LDHA: ARNT, COPS5, CREB1, CREBBP, EP300, HIF1A, JUN, MAX [Wang]
7. Signalling regulators without a cited paper, each acts on LDHA: CDK1 [PhosphoSite, iPTMnet]; MAP3K7 [PhosphoSite]
8. HIF1A (Hypoxia-inducible factor 1-alpha) induces transcription of LDHA [ARACNe-GTEx, DoRothEA-A, ExTRI, HOCOMOCO, HTRIdb, IntAct, KEGG, NTNU.Curated, PAZAR, Pavlidis2021, RegNetwork, TFactS, TRED, TRRUST, DoRothEA confidence A; PMID 15794924, 16319523, 19828020, 8089148, 8955077, 9632793, 9746763, 9748288]
9. MYC (Myc proto-oncogene protein) induces transcription of LDHA [ENCODE-proximal, ExTRI, IntAct, KEGG, RegNetwork, SIGNOR, TFactS, TRED, TRRUST, DoRothEA confidence A; PMID 11085504, 11983916, 14519204, 16319523, 9192621, 9723176]
10. ARNT+HIF1A complex induces transcription of LDHA [SIGNOR; PMID 27692180, 7673128]
11. CREB1 (Cyclic AMP-responsive element-binding protein 1) induces transcription of LDHA [ExTRI, NTNU.Curated, Pavlidis2021, RegNetwork, TRED, DoRothEA confidence D; PMID 7998973, 9632793]
12. EPAS1 (Endothelial PAS domain-containing protein 1) induces transcription of LDHA [ExTRI, NTNU.Curated, PAZAR, ReMap, DoRothEA confidence B; PMID 9746763, 20061373]
13. JUN (Transcription factor Jun) induces transcription of LDHA [ExTRI, TRRUST, DoRothEA confidence D; PMID 15794924, 9723176]
14. SP1 (Transcription factor Sp1) induces transcription of LDHA [ExTRI, RegNetwork, TRED, TRRUST, DoRothEA confidence A; PMID 7998973, 9723176]
15. ATF1 (Cyclic AMP-dependent transcription factor ATF-1) induces transcription of LDHA [RegNetwork, TRED, TRRUST, DoRothEA confidence A; PMID 9632793]
16. HSF1 (Heat shock factor protein 1) induces transcription of LDHA [ExTRI, TRRUST, DoRothEA confidence D; PMID 19668225]
17. MLXIP (MLX-interacting protein) induces transcription of LDHA [ExTRI, NTNU.Curated; PMID 16782875]
18. Transcription factors without a cited paper, each regulates transcription of LDHA: ARNT [IntAct, KEGG, DoRothEA confidence A]
19. hsa-miR-34a* targets the mRNA of LDHA [miRTarBase; PMID 25333573, 27186405]
20. hsa-miR-210-3p targets the mRNA of LDHA [miRTarBase; PMID 23064179]
21. hsa-miR-214 targets the mRNA of LDHA [ncRDeathDB; PMID 25593579]
22. hsa-miR-214* targets the mRNA of LDHA [ncRDeathDB; PMID 25593579]
23. hsa-miR-23a-3p targets the mRNA of LDHA [miRTarBase; PMID 23064179]
24. hsa-miR-24-3p targets the mRNA of LDHA [miRTarBase; PMID 23064179]
25. hsa-miR-329-3p targets the mRNA of LDHA [miRTarBase; PMID 33058436]
26. hsa-miR-34a targets the mRNA of LDHA [miRTarBase; PMID 26902416]
27. hsa-miR-383-5p targets the mRNA of LDHA [miRTarBase; PMID 31637133]
28. hsa-miR-489-3p targets the mRNA of LDHA [miRTarBase; PMID 34868902]
29. Phosphorylation at Thr3 by MAP3K7 [PhosphoSite]
30. Phosphorylation at Tyr10 by FGFR1 [PhosphoSite, REACH, SIGNOR, Sparser; PMID 21969607, 28516914, 32572027, 33987181]; ERBB2 [PhosphoSite, REACH, RLIMS-P, Sparser; PMID 28218905, 32859246]; SRC [PhosphoSite, REACH, Sparser; PMID 28218905, 32673341]
31. Phosphorylation at Tyr39 by FGFR1 [HPRD, PhosphoSite]
32. Phosphorylation at Tyr83 by FGFR1 [PhosphoSite, SIGNOR, Sparser; PMID 21969607, 32572027]
33. Phosphorylation at Tyr112 by FGFR1 [PhosphoSite]
34. Phosphorylation at Thr248 by CDK1 [PhosphoSite]
35. Phosphorylation at Thr277 by CDK1 [PhosphoSite]
36. Binding partners, no direction known: LDHA [HINT, HPRD, IntAct; PMID 11276087, 22417091, 23628333, 24012183, 24816116, 25037916, 25466195, 25467161, 25502805, 25664730, 27479743, 27774125, 29120638, 31324019, 32548488, 32902275, 21988832, 31515488]; LDHB [HINT, HuRI, IntAct; PMID 25910212, 33961781, 35271311, 21988832, 25416956, 31515488, 32296183]; LDHC [HINT, IntAct; PMID 33961781, 35271311]; NDRG1 [HPRD, SPIKE; PMID 17220478, 17145710]; XRN1 [HPRD, SPIKE; PMID 15231747]

Intercellular roles and location: intracellular, transmembrane
NetPath pathways: Epidermal growth factor receptor (EGFR); T Cell Receptor (TCR)